Regulon: CggR regulon
Organism: Oceanobacillus iheyensis HTE831
Source: RegPrecise 3
Regulator type: Transcription factor
Regulation mode: repressor
Size: 6 genes in 1 operons
Method: comparative genomics reconstruction; positions are relative to the first gene's start codon
Biological process: Glycolysis
Effector: Fructose-1,6-diphosphate
Regulator family: SorC
Regulator locus tag: OB2439
Regulog: CggR - Bacillales

Regulated operons:
- cggR-gapA-pgk-tpiA-pgm-eno. Site: CGGGACATAATGTAACCATACGGGACGTATTTAGACC at -58 (score 6.2). Genes: cggR (OB2439): Transcriptional regulator of central glycolytic gene, SorC family; gapA (OB2438): NAD-dependent glyceraldehyde-3-phosphate dehydrogenase (EC 1.2.1.12); pgk (OB2437): Phosphoglycerate kinase (EC 2.7.2.3); tpiA (OB2436): Triosephosphate isomerase (EC 5.3.1.1); pgm (OB2435): 2,3-bisphosphoglycerate-independent phosphoglycerate mutase (EC 5.4.2.1); eno (OB2434): Enolase (EC 4.2.1.11).
